Reaction: L-histidinol(1+) (CHEBI:57699) + 2 NAD(1-) (CHEBI:57540) + water (CHEBI:15377) => L-histidine zwitterion (CHEBI:57595) + 3 hydron (CHEBI:15378) + 2 NADH(2-) (CHEBI:57945)

Catalytic residues:
- Gln259 (Gln259 in PDB 1kae chain A, CATH 3.40.50.1980): metal ligand
- His262 (His262 in PDB 1kae chain A, CATH 3.40.50.1980): metal ligand
- Asp360 (Asp360 in PDB 1kae chain A, CATH 3.40.50.1980): metal ligand
- His419 (His419 in PDB 1kae chain B): metal ligand
- Glu326 (Glu326 in PDB 1kae chain A, CATH 3.40.50.1980): proton acceptor, proton donor
- His327 (His327 in PDB 1kae chain A, CATH 3.40.50.1980): proton acceptor, proton donor

Mechanism proposal 1 (rating 3 of 3): His 327 acts as a general base and abstracts a proton from the hydroxyl group of the substrate. NAD+ abstracts a hydride from the carbon bound to the deprotonated hydroxyl group. The carbon atom adopts an sp2 configuration, resulting in the formation of L-histinaldehyde. NADH leaves and is replaced by a second NAD+ molecule. Glu 326 acts as a general base and activates a neighbouring water molecule. The water molecule performs nucleophilic attack upon the carbonyl group of the L-histinaldehyde. Concomitantly, protonated His 327 acts as a general acid and protonates the aldehyde oxygen. The configuration of the carbon bound to the aldehyde group changes back to sp3, forming L-histidindiol. His 327 acts as a general base and deprotonates one of the hydroxyl groups. NAD+ abstracts a hydride from the carbon bound to the deprotonated hydroxyl group. This causes the formation of L-histidine with the reactive carbon adopting an sp2 configuration. Protonated His 327 acts as an acid, protonating a nearby water molecule. NADH leaves the active site and is replaced by another NAD+ molecule.
Step 1. His327 deprotonates the hydroxyl group of L-histidinol. The NAD+ molecule accepts a hydride from the carbon bound to this hydroxide group in an aromatic bimolecular nucleophilic addition reaction, forming L-histindinaldehyde and NADP. The reactive carbon centre now adopts the sp2 configuration.
Step 2. Prior to this step the reduced NADH cofactor leaves and is replaced by a second NAD+ molecule. A water molecule is activated for nucleophilic attack at the L-histinaldehyde carbonyl carbon by Glu326. The aldehyde oxygen is protonated by His327 and L-histidindiol is formed. The reactive carbon centre is converted back to sp3 hybridisation.
Step 3. His327 abstracts a proton from one of the hydroxyl groups of L-histidiniol. The hydride attached to the reactive carbon is transferred to a second NAD+ molecule in a second aromatic bimolecular nucleophilic addition reaction, forming L-histidine and NADH. The reactive carbon now has the sp2 configuration.
Step 4. In an inferred reaction step His327 and Glu326 are deprotonated to regenerate the native state of the enzyme.
Chemical components: bimolecular nucleophilic addition, inferred reaction step, overall product formed, native state of enzyme regenerated, hydride transfer, aromatic bimolecular nucleophilic addition, intermediate collapse, overall reactant used, intermediate formation, proton transfer
References: (PMID:11842181)

The enzyme is histidinol dehydrogenase (EC 1.1.1.23), M-CSA entry 741. Reference protein: hisD (P06988) of Escherichia coli (strain K12).
L-histidinol dehydrogenase, sourced from Escherichia coli, catalyses the last two steps of histidine biosynthesis: NAD dependent oxidation of L-histidinol to L-histinaldehyde and then to L-histidine. L-histidinol dehydrogenase is a homodimeric zinc metalloenzyme with one binding site per monomer. Each monomer contains four domains- the intertwined dimer possibly results from domain swapping. Two domains display a similar incomplete Rossmann fold, suggesting an ancient event of gene duplication.
